PBAF complex (Polybromo- and BAF containing complex) 1

Organism: Homo sapiens

Subunits:
AT-rich interactive domain-containing protein 2 (ARID2, UniProt Q68CP9). Involved in transcriptional activation and repression of select genes by chromatin remodeling (alteration of DNA-nucleosome topology). Required for the stability of the SWI/SNF chromatin remodeling complex SWI/SNF-B (PBAF). May be involved in targeting the complex to different genes. May be involved in regulating transcriptional activation of cardiac genes.
Protein polybromo-1 (PBRM1, UniProt Q86U86). Involved in transcriptional activation and repression of select genes by chromatin remodeling (alteration of DNA-nucleosome topology). Acts as a negative regulator of cell proliferation.
Transcription activator BRG1 (SMARCA4, UniProt P51532), EC 3.6.4.-. Transcriptional coactivator cooperating with nuclear hormone receptors to potentiate transcriptional activation. Component of the CREST-BRG1 complex, a multiprotein complex that regulates promoter activation by orchestrating a calcium-dependent release of a repressor complex and a recruitment of an activator complex. In resting neurons, transcription of the c-FOS promoter is inhibited by BRG1-dependent recruitment of a phospho-RB1-HDAC repressor complex. Upon calcium influx, RB1 is dephosphorylated by calcineurin, which leads to release of the repressor complex. At the same time, there is increased recruitment of CREBBP to the promoter by a CREST-dependent mechanism, which leads to transcriptional activation. The CREST-BRG1 complex also binds to the NR2B promoter, and activity-dependent induction of NR2B expression involves a release of HDAC1 and recruitment of CREBBP. Belongs to the neural progenitors-specific chromatin remodeling complex (npBAF complex) and the neuron-specific chromatin remodeling complex (nBAF complex). During neural development a switch from a stem/progenitor to a post-mitotic chromatin remodeling mechanism occurs as neurons exit the cell cycle and become committed to their adult state. The transition from proliferating neural stem/progenitor cells to post-mitotic neurons requires a switch in subunit composition of the npBAF and nBAF complexes. As neural progenitors exit mitosis and differentiate into neurons, npBAF complexes which contain ACTL6A/BAF53A and PHF10/BAF45A, are exchanged for homologous alternative ACTL6B/BAF53B and DPF1/BAF45B or DPF3/BAF45C subunits in neuron-specific complexes (nBAF). The npBAF complex is essential for the self-renewal/proliferative capacity of the multipotent neural stem cells. The nBAF complex along with CREST plays a role regulating the activity of genes essential for dendrite growth. SMARCA4/BAF190A may promote neural stem cell self-renewal/proliferation by enhancing Notch-dependent proliferative signals, while concurrently making the neural stem cell insensitive to SHH-dependent differentiating cues (By similarity). Acts as a corepressor of ZEB1 to regulate E-cadherin transcription and is required for induction of epithelial-mesenchymal transition (EMT) by ZEB1.
SWI/SNF-related matrix-associated actin-dependent regulator of chromatin subfamily B member 1 (SMARCB1, UniProt Q12824). Core component of the BAF (hSWI/SNF) complex. This ATP-dependent chromatin-remodeling complex plays important roles in cell proliferation and differentiation, in cellular antiviral activities and inhibition of tumor formation. The BAF complex is able to create a stable, altered form of chromatin that constrains fewer negative supercoils than normal. This change in supercoiling would be due to the conversion of up to one-half of the nucleosomes on polynucleosomal arrays into asymmetric structures, termed altosomes, each composed of 2 histones octamers. Stimulates in vitro the remodeling activity of SMARCA4/BRG1/BAF190A. Involved in activation of CSF1 promoter. Belongs to the neural progenitors-specific chromatin remodeling complex (npBAF complex) and the neuron-specific chromatin remodeling complex (nBAF complex). During neural development a switch from a stem/progenitor to a post-mitotic chromatin remodeling mechanism occurs as neurons exit the cell cycle and become committed to their adult state. The transition from proliferating neural stem/progenitor cells to post-mitotic neurons requires a switch in subunit composition of the npBAF and nBAF complexes. As neural progenitors exit mitosis and differentiate into neurons, npBAF complexes which contain ACTL6A/BAF53A and PHF10/BAF45A, are exchanged for homologous alternative ACTL6B/BAF53B and DPF1/BAF45B or DPF3/BAF45C subunits in neuron-specific complexes (nBAF). The npBAF complex is essential for the self-renewal/proliferative capacity of the multipotent neural stem cells. The nBAF complex along with CREST plays a role regulating the activity of genes essential for dendrite growth (By similarity). Plays a key role in cell-cycle control and causes cell cycle arrest in G0/G1.
SWI/SNF complex subunit SMARCC1 (SMARCC1, UniProt Q92922). Involved in transcriptional activation and repression of select genes by chromatin remodeling (alteration of DNA-nucleosome topology). May stimulate the ATPase activity of the catalytic subunit of the complex. Belongs to the neural progenitors-specific chromatin remodeling complex (npBAF complex) and the neuron-specific chromatin remodeling complex (nBAF complex). During neural development a switch from a stem/progenitor to a post-mitotic chromatin remodeling mechanism occurs as neurons exit the cell cycle and become committed to their adult state. The transition from proliferating neural stem/progenitor cells to post-mitotic neurons requires a switch in subunit composition of the npBAF and nBAF complexes. As neural progenitors exit mitosis and differentiate into neurons, npBAF complexes which contain ACTL6A/BAF53A and PHF10/BAF45A, are exchanged for homologous alternative ACTL6B/BAF53B and DPF1/BAF45B or DPF3/BAF45C subunits in neuron-specific complexes (nBAF). The npBAF complex is essential for the self-renewal/proliferative capacity of the multipotent neural stem cells. The nBAF complex along with CREST plays a role regulating the activity of genes essential for dendrite growth (By similarity).
SWI/SNF complex subunit SMARCC2 (SMARCC2, UniProt Q8TAQ2). Involved in transcriptional activation and repression of select genes by chromatin remodeling (alteration of DNA-nucleosome topology). Can stimulate the ATPase activity of the catalytic subunit of these complexes. May be required for CoREST dependent repression of neuronal specific gene promoters in non-neuronal cells. Belongs to the neural progenitors-specific chromatin remodeling complex (npBAF complex) and the neuron-specific chromatin remodeling complex (nBAF complex). During neural development a switch from a stem/progenitor to a post-mitotic chromatin remodeling mechanism occurs as neurons exit the cell cycle and become committed to their adult state. The transition from proliferating neural stem/progenitor cells to post-mitotic neurons requires a switch in subunit composition of the npBAF and nBAF complexes. As neural progenitors exit mitosis and differentiate into neurons, npBAF complexes which contain ACTL6A/BAF53A and PHF10/BAF45A, are exchanged for homologous alternative ACTL6B/BAF53B and DPF1/BAF45B or DPF3/BAF45C subunits in neuron-specific complexes (nBAF). The npBAF complex is essential for the self-renewal/proliferative capacity of the multipotent neural stem cells. The nBAF complex along with CREST plays a role regulating the activity of genes essential for dendrite growth (By similarity).
SWI/SNF-related matrix-associated actin-dependent regulator of chromatin subfamily D member 1 (SMARCD1, UniProt Q96GM5). Involved in chromatin remodeling. Belongs to the neural progenitors-specific chromatin remodeling complex (npBAF complex) and the neuron-specific chromatin remodeling complex (nBAF complex). During neural development a switch from a stem/progenitor to a post-mitotic chromatin remodeling mechanism occurs as neurons exit the cell cycle and become committed to their adult state. The transition from proliferating neural stem/progenitor cells to post-mitotic neurons requires a switch in subunit composition of the npBAF and nBAF complexes. As neural progenitors exit mitosis and differentiate into neurons, npBAF complexes which contain ACTL6A/BAF53A and PHF10/BAF45A, are exchanged for homologous alternative ACTL6B/BAF53B and DPF1/BAF45B or DPF3/BAF45C subunits in neuron-specific complexes (nBAF). The npBAF complex is essential for the self-renewal/proliferative capacity of the multipotent neural stem cells. The nBAF complex along with CREST plays a role regulating the activity of genes essential for dendrite growth (By similarity). Has a strong influence on vitamin D-mediated transcriptional activity from an enhancer vitamin D receptor element (VDRE). May be a link between mammalian SWI-SNF-like chromatin remodeling complexes and the vitamin D receptor (VDR) heterodimer. Mediates critical interactions between nuclear receptors and the BRG1/SMARCA4 chromatin-remodeling complex for transactivation.
SWI/SNF-related matrix-associated actin-dependent regulator of chromatin subfamily E member 1 (SMARCE1, UniProt Q969G3). Involved in transcriptional activation and repression of select genes by chromatin remodeling (alteration of DNA-nucleosome topology). Belongs to the neural progenitors-specific chromatin remodeling complex (npBAF complex) and the neuron-specific chromatin remodeling complex (nBAF complex). During neural development a switch from a stem/progenitor to a post-mitotic chromatin remodeling mechanism occurs as neurons exit the cell cycle and become committed to their adult state. The transition from proliferating neural stem/progenitor cells to post-mitotic neurons requires a switch in subunit composition of the npBAF and nBAF complexes. As neural progenitors exit mitosis and differentiate into neurons, npBAF complexes which contain ACTL6A/BAF53A and PHF10/BAF45A, are exchanged for homologous alternative ACTL6B/BAF53B and DPF1/BAF45B or DPF3/BAF45C subunits in neuron-specific complexes (nBAF). The npBAF complex is essential for the self-renewal/proliferative capacity of the multipotent neural stem cells. The nBAF complex along with CREST plays a role regulating the activity of genes essential for dendrite growth (By similarity). Required for the coactivation of estrogen responsive promoters by Swi/Snf complexes and the SRC/p160 family of histone acetyltransferases (HATs). Also specifically interacts with the CoREST corepressor resulting in repression of neuronal specific gene promoters in non-neuronal cells.